Leucine--tRNA ligase, cytoplasmic (gene LARS, UniProt Q9P2J5, HMDBP00648, locus 5q32); also called LeuRS, Leucine--tRNA ligase, Leucyl-tRNA synthetase

Organism: Homo sapiens
Type: enzyme
EC: 6.1.1.4
Location: Cytoplasm
General function: Involved in nucleotide binding
Specific function: Catalyzes the specific attachment of an amino acid to its cognate tRNA in a two step reaction: the amino acid (AA) is first activated by ATP to form AA-AMP and then transferred to the acceptor end of the tRNA. Exhibits a post-transfer editing activity to hydrolyze mischarged tRNAs.
Domains: Anticodon_1 (PF08264), tRNA-synt_1 (PF00133), tRNA-synt_1g (PF09334)

Reactions:
reaction R03657 (experimental data)

Pathways:
Aminoacyl-tRNA biosynthesis (map00970)

Associated metabolites:
Cer(d18:1/16:0); L-Leucine; Adenosine monophosphate; Pyrophosphate; Adenosine triphosphate; Phosphate

Gene Ontology:
Biological process: regulation of translational fidelity; tRNA aminoacylation for protein translation; leucyl-tRNA aminoacylation
Cellular component: cytosol
Component: cell part; intracellular part; cytoplasm; intracellular; cell
Function: binding; nucleotide binding; catalytic activity; nucleoside binding; purine nucleoside binding; adenyl nucleotide binding; adenyl ribonucleotide binding; atp binding; ligase activity; purine nucleotide binding; ligase activity, forming carbon-oxygen bonds; ligase activity, forming aminoacyl-trna and related compounds; aminoacyl-trna ligase activity; ligase activity, forming phosphoric ester bonds; leucine-trna ligase activity; rna ligase activity; trna ligase activity
Molecular function: ATP binding; aminoacyl-tRNA editing activity; leucine-tRNA ligase activity
Process: metabolic process; biosynthetic process; physiological process; metabolism; macromolecule metabolism; cellular metabolism; nucleobase, nucleoside, nucleotide and nucleic acid metabolism; macromolecule metabolic process; cellular macromolecule metabolic process; rna metabolic process; ncrna metabolic process; trna metabolic process; trna aminoacylation; trna aminoacylation for protein translation; macromolecule biosynthetic process; cellular macromolecule biosynthetic process; translation; leucyl-trna aminoacylation; rna metabolism; macromolecule biosynthesis; protein biosynthesis; trna metabolism

References:
PMID 15489334, PMID 17924679, PMID 10718198, PMID 19426743, PMID 12477932